Reaction: CMP-N-acetylneuraminate + Asialo-GM1 <=> CMP + GM1
KEGG reaction R06003

## Equation
CMP-N-acetylneuraminate + Asialo-GM1 <=> CMP + GM1

## Enzymes
2.4.99.10 Transferred to (EC 2.4.3.9)
